cxcr4 signaling pathway
Signed pathway graph from BioCarta. Organism: Homo sapiens.

g-gamma/g-beta is a complex of G-alpha-i/G-beta/G-gamma
g-gamma/g-beta activates or gives rise to (+) nucleoside diphosphate; PI3K; PIK3C2G
PIP2 activates or gives rise to (+) IP3; DAG
guanosine 5`-triphosphate activates or gives rise to (+) HRAS; nucleoside diphosphate
HRAS activates or gives rise to (+) HRAS; nucleoside diphosphate
SDF-1/CXCR4/g-alpha-q is a complex of CXCR4/g-alpha-q, CXCL12
SDF-1/CXCR4/g-alpha-q activates or gives rise to (+) PLCG1
PLCG1 activates or gives rise to (+) DAG
GNAI1 is released or formed from Pertussis toxin, SDF-1/CXCR4/g-alpha-q, G-alpha-i/G-beta/G-gamma
GNAI1 activates or gives rise to (+) PIK3C2G
gp120/CXCR4/g-alpha-q is a complex of CXCR4/g-alpha-q, gp120

Genes (7): CXCL12, CXCR4, GNAI1, HRAS, ITIH4, PIK3C2G, PLCG1